MNXR154926: Biotin Transport via Sodium Symport

Reaction: H(+) [side 1] + Na(+) [side 1] + biotin [side 1] + ADP [side 1] + phosphate [side 1] = Na(+) [side 2] + biotin [side 2] + ATP [side 1] + H2O [side 1]
Mass and charge balanced. Transport between compartments.
Compounds:
- H(+) (MNXM1; mnx:PROTON), H, charge 1, SMILES [H+]
- Na(+) (MNXM27; chebi:29101), Na, charge 1, SMILES [Na+]
- biotin (MNXM304; chebi:57586), C10H15N2O3S, charge -1, SMILES O=C([O-])CCCC[C@@H]1SC[C@@H]2NC(=O)N[C@@H]21
- ADP (MNXM40333; chebi:456216), C10H12N5O10P2, charge -3, SMILES NC1=NC=NC2=C1N=CN2[C@@H]1O[C@H](COP(=O)([O-])OP(=O)([O-])[O-])[C@@H](O)[C@H]1O
- phosphate (MNXM9; chebi:43474), HO4P, charge -2, SMILES [H]OP(=O)([O-])[O-]
- ATP (MNXM3; chebi:30616), C10H12N5O13P3, charge -4, SMILES NC1=NC=NC2=C1N=CN2[C@@H]1O[C@H](COP(=O)([O-])OP(=O)([O-])OP(=O)([O-])[O-])[C@@H](O)[C@H]1O
- H2O (WATER; mnx:WATER), H2O, charge 0, SMILES [H]O[H]

The same reaction in each source database:
- BiGG BTNt3i_1 (Biotin Transport via Sodium Symport): ADP C10H12N5O10P2 [cytosol] + Biotin [cytosol] + H+ [cytosol] + Sodium [cytosol] + Phosphate [cytosol] = ATP C10H12N5O13P3 [cytosol] + H2O H2O [cytosol] + Biotin [extracellular] + Sodium [extracellular]
- VMH BTNt3i: Water [cytosol] + ATP [cytosol] + Sodium [extracellular] + Biotin [extracellular] => h [cytosol] + ADP [cytosol] + hydrogenphosphate [cytosol] + Sodium [cytosol] + Biotin [cytosol]
